double-strand break repair protein MRE11
KEGG ortholog K10865
Symbol: MRE11

Pathways:
- Homologous recombination (map03440)
- Non-homologous end-joining (map03450)
- Cellular senescence (map04218)

Diseases:
- Immunodeficiency associated with DNA repair defects (H00094)
- Ataxia-telangiectasia-like syndrome (H02014)

Functional classification:
- KEGG Orthology (KO) > Brite Hierarchies > Protein families: genetic information processing > DNA replication proteins
- KEGG Orthology (KO) > Brite Hierarchies > Protein families: genetic information processing > DNA repair and recombination proteins
- DNA replication proteins > Eukaryotic type > DNA Replication Termination Factors > MRN complex
- DNA repair and recombination proteins > Eukaryotic type > DSBR (double strand breaks repair) > HR (homologous recombination) > MRN(MRX) complex
- DNA repair and recombination proteins > Eukaryotic type > DSBR (double strand breaks repair) > HR (homologous recombination) > BRCA1-C complex
- DNA repair and recombination proteins > Eukaryotic type > DSBR (double strand breaks repair) > NHEJ (non-homologous end-joining) > MRX complex

Genes in model organisms:
- Homo sapiens (human): MRE11
- Mus musculus (house mouse): Mre11a
- Drosophila melanogaster (fruit fly): mre11
- Caenorhabditis elegans (nematode): mre-11
- Saccharomyces cerevisiae (budding yeast): MRE11
- Arabidopsis thaliana (thale cress): MRE11
- Rattus norvegicus (rat): Mre11
- Danio rerio (zebrafish): mre11a
- Schizosaccharomyces pombe (fission yeast): mre11
- Oryza sativa japonica (Japanese rice): MRE11

Cross-references:
- COG: COG0420

References:
- Lee JH and Paull TT. Direct activation of the ATM protein kinase by the Mre11/Rad50/Nbs1 complex. Science 304:93-6 (2004) doi:10.1126/science.1091496
- Paull TT and Gellert M. The 3' to 5' exonuclease activity of Mre 11 facilitates repair of DNA double-strand breaks. Mol Cell 1:969-79 (1998) PMID:9651580
